Valimon (cpd08894) in ModelSEED biochemistry

formula C20H36NO13, charge 1, mass 498.0; SMILES OCC1=C[C@H]([NH2+][C@H]2C[C@H](CO)[C@@H](O[C@@H]3O[C@H](CO)[C@@H](O)[C@H](O)[C@H]3O)[C@H](O)[C@H]2O)[C@H](O)[C@@H](O)[C@@H]1O; InChIKey JARYYMUOCXVXNK-CSLFJTBJSA-O

Synonyms: (1R,2R,3S,4S,6R)-2,3-dihydroxy-6-(hydroxymethyl)-4-{[(1S,4R,5S,6S)-4,5,6-trihydroxy-3-(hydroxymethyl)cyclohex-2-en-1-yl]amino}cyclohexyl beta-D-glucopyranoside; (1S,4R,5S,6S)-N-[(1S,2S,3R,4R,5R)-4-(beta-D-glucopyranosyloxy)-2,3-dihydroxy-5-(hydroxymethyl)cyclohexyl]-4,5,6-trihydroxy-3-(hydroxymethyl)cyclohex-2-en-1-aminium; Validacin; Validamycin; Validamycin A; jinggangmycin; validamycin; validamycin A

KEGG C12112; MetaCyc VALIDAMYCIN-A; ChEBI 90869

Formed in:
- H2O [inside] + ATP [inside] + Valimon [inside] => ADP [inside] + Phosphate [inside] + H+ [inside] + Valimon [outside] (rxn18895, EC 3.6.3.44)
- validoxylamine A + UDP-GLUCOSE <=> UDP + Valimon (rxn25393)
- UDP-glucose + validoxylamine A <=> UDP + Valimon (rxn37406, EC 2.4.1.338)
Consumed in:
- O2 + 2-Oxoglutarate + Valimon => CO2 + Succinate + H+ + (1R,2R,3S,4S,5R,6S)-2,3,5-trihydroxy-6-(hydroxymethyl)-4-{[(1S,4R,5S,6S)-4,5,6-trihydroxy-3-(hydroxymethyl)cyclohex-2-en-1-yl]amino}cyclohexyl beta-D-glucopyranoside (rxn41049, EC 1.14.11.52)